Type: complex
Organism: Homo sapiens

Targets:
[this complex] up-regulates the activity of RAF1 by dephosphorylation at Ser259. PMID 16239230
[this complex] down-regulates the activity of DCK by dephosphorylation at Ser74. PMID 24462681

Regulator: PP2Ca_R1A_Bd
Identifier: SIGNOR-C134
Members: PPP2R1A, PPP2CA, PPP2R5D